MNXR187448: DNA-3-methyladenine glycosylase I

Reaction: an N3-methyladenine in DNA + H2O = 3-methyladenine + DNA-containing-a-Apyrimidinic-Sites
Mass and charge balanced.
Compounds:
- an N3-methyladenine in DNA (MNXM148790; metacycM:DNA-3-methyladenines), C11H13N5O9P2*2, charge -2, SMILES [*]OP(=O)([O-])OC[C@H]1O[C@@H](N2C=NC3=C2N(C)C=NC3=N)C[C@@H]1OP(=O)([O-])O[*]
- H2O (WATER; mnx:WATER), H2O, charge 0, SMILES [H]O[H]
- 3-methyladenine (MNXM6094; chebi:38635), C6H7N5, charge 0, SMILES CN1C=NC(N)=C2N=CN=C21
- DNA-containing-a-Apyrimidinic-Sites (MNXM728959; seedM:cpd26906), C5H8O10P2*2, charge -2, SMILES [*]OP(=O)([O-])OC[C@H]1O[C@@H](O)C[C@@H]1OP(=O)([O-])O[*]
EC numbers: 3.2.2.20 (DNA-3-methyladenine glycosylase I)

The same reaction in each source database:
- ModelSEED rxn47448: H2O + DNA-3-methyladenines = 3-Methyladenine + DNA-containing-a-Apyrimidinic-Sites
